Organism: Albidiferax ferrireducens (strain ATCC BAA-621 / DSM 15236 / T118) (Rhodoferax ferrireducens)

Sub-pathway: isopentenyl diphosphate from 1-deoxy-D-xylulose 5-phosphate
Step 2 of 6: Bifunctional enzyme IspD/IspF, gene ispDF (Rfer_1332), UniProt Q21YT7, EC 2.7.7.60, 4.6.1.12
  2-C-methyl-D-erythritol 4-phosphate + CTP + H(+) = 4-CDP-2-C-methyl-D-erythritol + diphosphate [RHEA:13429]
  4-CDP-2-C-methyl-D-erythritol 2-phosphate = 2-C-methyl-D-erythritol 2,4-cyclic diphosphate + CMP [RHEA:23864]
  Cofactors: a divalent metal cation
  Evidence for the pathway: by sequence model
Step 3 of 6: 4-diphosphocytidyl-2-C-methyl-D-erythritol kinase, gene ispE (Rfer_1659), UniProt Q21XW4, EC 2.7.1.148
  4-CDP-2-C-methyl-D-erythritol + ATP = 4-CDP-2-C-methyl-D-erythritol 2-phosphate + ADP + H(+) [RHEA:18437]
  Evidence for the pathway: by sequence model
Step 4 of 6: Bifunctional enzyme IspD/IspF, gene ispDF (Rfer_1332), UniProt Q21YT7, EC 2.7.7.60, 4.6.1.12
  2-C-methyl-D-erythritol 4-phosphate + CTP + H(+) = 4-CDP-2-C-methyl-D-erythritol + diphosphate [RHEA:13429]
  4-CDP-2-C-methyl-D-erythritol 2-phosphate = 2-C-methyl-D-erythritol 2,4-cyclic diphosphate + CMP [RHEA:23864]
  Cofactors: a divalent metal cation
  Evidence for the pathway: by sequence model

Pathway: isopentenyl diphosphate biosynthesis via DXP pathway (isoprenoid biosynthesis) in Albidiferax ferrireducens (strain ATCC BAA-621 / DSM 15236 / T118) (Rhodoferax ferrireducens).
